MNXR205975: reaction in the MetaNetX namespace

Reaction: sn-glycero-3-phospho-(1'-rac-glycerol) (MNXM1106891) + (9E)-tetradecenoic acid (MNXM1364443) = 1-(7Z-tetradecenoyl)-sn-glycero-3-phospho-(1'-sn-glycerol)(1-) (MNXM1413262) + H2O (WATER)
Mass and charge balanced.

The same reaction in each source database:
- VMH LPLIPAL1G141: Water + 1-Acyl-sn-glycero-3-phosphoglycerol (n-C14:1) => h + Glycerophosphoglycerol + tetradecenoate (n-C14:1)
